RHEA:80751: a neolactoside nLc6Cer(d18:1(4E)) + CMP-N-acetyl-beta-neuraminate = a neolactoside VI(3)-alpha-NeuNAc-nLc6Cer(d18:1(4E)) + CMP + H(+)

Left side:
- a neolactoside nLc6Cer(d18:1(4E)) [β-D-Gal-(1→4)-β-D-GlcNAc-(1→3)-β-D-Gal-(1→4)-β-D-GlcNAc-(1→3)-β-D-Gal-(1→4)-β-D-Glc-(1↔1')-Cer]: CHEBI:61610; formula C59H102N3O33R, charge 0; SMILES *C(=O)N[C@@H](CO[C@@H]1O[C@H](CO)[C@@H](O[C@@H]2O[C@H](CO)[C@H](O)[C@H](O[C@@H]3O[C@H](CO)[C@@H](O[C@@H]4O[C@H](CO)[C@H](O)[C@H](O[C@@H]5O[C@H](CO)[C@@H](O[C@@H]6O[C@H](CO)[C@H](O)[C@H](O)[C@H]6O)[C@H](O)[C@H]5NC(C)=O)[C@H]4O)[C@H](O)[C@H]3NC(C)=O)[C@H]2O)[C@H](O)[C@H]1O)[C@H](O)/C=C/CCCCCCCCCCCCC
- CMP-N-acetyl-beta-neuraminate [CMP-N-acetyl-β-neuraminate(2−)]: CHEBI:57812; formula C20H29N4O16P, charge -2; SMILES CC(=O)N[C@H]1[C@H]([C@H](O)[C@H](O)CO)O[C@](OP(=O)([O-])OC[C@H]2O[C@@H](n3ccc(N)nc3=O)[C@H](O)[C@@H]2O)(C(=O)[O-])C[C@@H]1O
Right side:
- a neolactoside VI(3)-alpha-NeuNAc-nLc6Cer(d18:1(4E)) [N-acetyl-α-neuraminosyl-(2→3)-β-D-galactosyl-(1→4)-N-acetyl-β-D-glucosaminyl-(1→3)-β-D-galactosyl-(1→4)-N-acetyl-β-D-glucosaminyl-(1→3)-β-D-galactosyl-(1→4)-β-D-glucosyl-(1↔1')-ceramide(d18:1(4E))(1−)]: CHEBI:144452; formula C70H118N4O41R, charge -1; SMILES *C(=O)N[C@@H](CO[C@@H]1O[C@H](CO)[C@@H](O[C@@H]2O[C@H](CO)[C@H](O)[C@H](O[C@@H]3O[C@H](CO)[C@@H](O[C@@H]4O[C@H](CO)[C@H](O)[C@H](O[C@@H]5O[C@H](CO)[C@@H](O[C@@H]6O[C@H](CO)[C@H](O)[C@H](O[C@]7(C(=O)[O-])C[C@H](O)[C@@H](NC(C)=O)[C@H]([C@H](O)[C@H](O)CO)O7)[C@H]6O)[C@H](O)[C@H]5NC(C)=O)[C@H]4O)[C@H](O)[C@H]3NC(C)=O)[C@H]2O)[C@H](O)[C@H]1O)[C@H](O)/C=C/CCCCCCCCCCCCC
- CMP [cytidine 5'-monophosphate(2−)]: CHEBI:60377; formula C9H12N3O8P, charge -2; SMILES Nc1ccn([C@@H]2O[C@H](COP(=O)([O-])[O-])[C@@H](O)[C@H]2O)c(=O)n1
- H(+) [hydron]: CHEBI:15378; formula H, charge 1; SMILES [H+]
Reaction SMILES (left to right): *C(=O)N[C@@H](CO[C@@H]1O[C@H](CO)[C@@H](O[C@@H]2O[C@H](CO)[C@H](O)[C@H](O[C@@H]3O[C@H](CO)[C@@H](O[C@@H]4O[C@H](CO)[C@H](O)[C@H](O[C@@H]5O[C@H](CO)[C@@H](O[C@@H]6O[C@H](CO)[C@H](O)[C@H](O)[C@H]6O)[C@H](O)[C@H]5NC(C)=O)[C@H]4O)[C@H](O)[C@H]3NC(C)=O)[C@H]2O)[C@H](O)[C@H]1O)[C@H](O)/C=C/CCCCCCCCCCCCC.[H][C@@]1([C@H](O)[C@H](O)CO)O[C@](OP(=O)([O-])OC[C@H]2O[C@@H](N3C=CC(N)=NC3=O)[C@H](O)[C@@H]2O)(C(=O)[O-])C[C@H](O)[C@H]1NC(C)=O>>*C(=O)N[C@@H](CO[C@@H]1O[C@H](CO)[C@@H](O[C@@H]2O[C@H](CO)[C@H](O)[C@H](O[C@@H]3O[C@H](CO)[C@@H](O[C@@H]4O[C@H](CO)[C@H](O)[C@H](O[C@@H]5O[C@H](CO)[C@@H](O[C@@H]6O[C@H](CO)[C@H](O)[C@H](O[C@]7(C(=O)[O-])C[C@H](O)[C@@H](NC(C)=O)[C@]([H])([C@H](O)[C@H](O)CO)O7)[C@H]6O)[C@H](O)[C@H]5NC(C)=O)[C@H]4O)[C@H](O)[C@H]3NC(C)=O)[C@H]2O)[C@H](O)[C@H]1O)[C@H](O)/C=C/CCCCCCCCCCCCC.NC1=NC(=O)N([C@@H]2O[C@H](COP(=O)([O-])[O-])[C@@H](O)[C@H]2O)C=C1.[H+]
Status: approved, chemically balanced.
Gene Ontology function: GO:0008118 N-acetyllactosaminide alpha-2,3-sialyltransferase activity
Cross-references: MetaCyc RXN-18312
Specific form of: a neolactoside nLc6Cer + CMP-N-acetyl-beta-neuraminate = a neolactoside VI(3)-alpha-NeuNAc-nLc6Cer + CMP + H(+) (RHEA:80755)

Enzymes curated in Swiss-Prot (6 proteins, 6 organisms):
- Homo sapiens (Human): ST3GAL6, Type 2 lactosamine alpha-2,3-sialyltransferase (Q9Y274; physiological direction left-to-right; experimental; PMID:10206952)
- Bos taurus (Bovine): ST3GAL6, Type 2 lactosamine alpha-2,3-sialyltransferase (Q6H8M7; physiological direction left-to-right; by similarity)
- Mus musculus (Mouse): St3gal6, Type 2 lactosamine alpha-2,3-sialyltransferase (Q8VIB3; physiological direction left-to-right; by similarity)
- Pan troglodytes (Chimpanzee): ST3GAL6, Type 2 lactosamine alpha-2,3-sialyltransferase (Q6KB54; physiological direction left-to-right; by similarity)
- Pongo abelii (Sumatran orangutan) (Pongo pygmaeus abelii): ST3GAL6, Type 2 lactosamine alpha-2,3-sialyltransferase (Q5RE85; physiological direction left-to-right; by similarity)
- Rattus norvegicus (Rat): St3gal6, Type 2 lactosamine alpha-2,3-sialyltransferase (P61943; physiological direction left-to-right; by similarity)

Literature: PMID:10206952
